UroporphyrinogenIII (cpd00774) in ModelSEED biochemistry

formula C40H36N4O16, charge -8, mass 828.0; SMILES O=C([O-])CCc1c2[nH]c(c1CC(=O)[O-])Cc1[nH]c(c(CC(=O)[O-])c1CCC(=O)[O-])Cc1[nH]c(c(CC(=O)[O-])c1CCC(=O)[O-])Cc1[nH]c(c(CCC(=O)[O-])c1CC(=O)[O-])C2; InChIKey HUHWZXWWOFSFKF-UHFFFAOYSA-F

Synonyms: 3,3',3'',3'''-[3,8,13,17-tetrakis(carboxylatomethyl)-5,10,15,20,22,24-hexahydroporphyrin-2,7,12,18-tetrayl]tetrapropanoate; 3,8,13,17-tetrakis(carboxylatomethyl)-5,10,15,20,22,24-hexahydroporphyrin-2,7,12,18-tetrapropanoate; Uroporphyrinogen III; uroporphyrinogen III; uroporphyrinogen-III; uroporphyrinogen-iii

KEGG C01051; MetaCyc UROPORPHYRINOGEN-III; ChEBI 57308; BiGG uppg3

Formed in:
- Hydroxymethylbilane <=> H2O + UroporphyrinogenIII (rxn02264, EC 4.2.1.75)
Consumed in:
- 2 S-Adenosyl-L-methionine + UroporphyrinogenIII <=> 2 S-Adenosyl-homocysteine + H+ + Precorrin 2 (rxn02287, EC 2.1.1.107)
- 4 H+ + UroporphyrinogenIII => 4 CO2 + CoproporphyrinogenIII (rxn02288, EC 4.1.1.37)
- S-Adenosyl-L-methionine + UroporphyrinogenIII <=> S-Adenosyl-homocysteine + H+ + Precorrin 1 (rxn05005, EC 2.1.1.107)
- UroporphyrinogenIII + A <=> 6 H+ + Uroporphyrin III + AH2 (rxn06339)
- 2 S-Adenosyl-L-methionine + UroporphyrinogenIII <=> 2 S-Adenosyl-homocysteine + 4 H+ + Sirohydrochlorin (rxn09557)
- 8 H+ + UroporphyrinogenIII <=> 4 CO2 + Coproporphyrinogen (rxn12987)
- S-Adenosyl-L-methionine + UroporphyrinogenIII <=> S-Adenosyl-homocysteine + Sirohydrochlorin (rxn13026)
- NADP + UroporphyrinogenIII <=> NADPH + 5 H+ + Uroporphyrin III (rxn35414)